4-(6-hydroxy-pyridin-3-yl)-4-oxobutanal (cpd34154) in ModelSEED biochemistry

formula C9H9NO3, charge 0, mass 179.175; SMILES O=CCCC(=O)c1ccc(=O)[nH]c1; InChIKey CLDKMYXGLSOTMG-UHFFFAOYSA-N

Synonyms: 6-hydroxy-3-succinoylsemialdehyde-pyridine; 6-hydroxy-3-succinylsemialdehyde-pyridine

MetaCyc CPD-17782

Formed in:
- H2O + O2 + 6-Hydroxypseudooxynicotine => H2O2 + Methanamine + 4-(6-hydroxy-pyridin-3-yl)-4-oxobutanal (rxn41818, EC 1.4.3.M1)
- H2O + 6-Hydroxypseudooxynicotine + ETF-Oxidized <=> Methanamine + ETF-Reduced + 4-(6-hydroxy-pyridin-3-yl)-4-oxobutanal (rxn57178)
Consumed in:
- H2O + NADP + 4-(6-hydroxy-pyridin-3-yl)-4-oxobutanal => NADPH + 2 H+ + 6-Hydroxy-3-succinoylpyridine (rxn47655)